Kinetic measurements of one enzymatic reaction
Arabidopsis thaliana: enoyl-[acyl-carrier-protein] reductase (NADH) (EC 1.3.1.9), MOD1 (Q9SLA8). Source: A pathogenic fungi diphenyl ether phytotoxin targets plant enoyl (acyl carrier protein) reductase (PMID 18467464).
  - reverse direction; tissue leaf; inhibited by Triclosan
  - reverse direction; tissue leaf; inhibited by Cyperine
  - reverse direction; tissue leaf; inhibited by Cyperine; rate law Noncompetitive inhibition; recombinant; pH 7.2, 25 °C; concentration(Cyperine) 2e-05 to 8e-05 M, concentration(Crotonoyl-CoA) 5e-05 to 0.0001 M, Ki(Cyperine) 1.36e-05 ± 2.2e-06 M, concentration(NADH) 0.0001 M, concentration(unknown compound) 1.2e-07 M, Km(Crotonoyl-CoA) 0.000288 ± 9.7e-05 M
Escherichia coli: enoyl-[acyl-carrier-protein] reductase (NADH) (EC 1.3.1.9), fabI (P0AEK4). Source: 1,4-Disubstituted imidazoles are potential antibacterial agents functioning as inhibitors of enoyl acyl carrier protein reductase (FabI) (PMID 11514139).
  - reverse direction; inhibited by 1-[(4-Methylphenyl)methyl]-4-(thiophen-2-yl)-1H-imidazole; concentration(NADH) 5e-05 M, concentration(1-[(4-Methylphenyl)methyl]-4-(thiophen-2-yl)-1H-imidazole) 1e-08 to 1e-05 M, IC50(1-[(4-Methylphenyl)methyl]-4-(thiophen-2-yl)-1H-imidazole) 1.37e-05 ± 1.7e-06 M, concentration(Crotonyl-CoA) 0.00025 M, concentration(Enzyme) 6e-08 M
  - reverse direction; inhibited by 4-(4-Methoxyphenyl)-1-[(4-methylphenyl)methyl]-1H-imidazole; concentration(Crotonyl-CoA) 0.00025 M, concentration(Enzyme) 6e-08 M, concentration(4-(4-Methoxyphenyl)-1-[(4-methylphenyl)methyl]-1H-imidazole) 1e-08 to 1e-05 M, IC50(4-(4-Methoxyphenyl)-1-[(4-methylphenyl)methyl]-1H-imidazole) 3.92e-06 ± 2e-08 M, concentration(NADH) 5e-05 M
  - reverse direction; inhibited by 1-[(3-Nitrophenyl)methyl]-4-(thiophen-3-yl)-1H-imidazole; concentration(Crotonyl-CoA) 0.00025 M, concentration(Enzyme) 6e-08 M, concentration(1-[(3-Nitrophenyl)methyl]-4-(thiophen-3-yl)-1H-imidazole) 1e-08 to 1e-05 M, concentration(NADH) 5e-05 M, IC50(1-[(3-Nitrophenyl)methyl]-4-(thiophen-3-yl)-1H-imidazole) 2.69e-05 ± 3.7e-06 M
  - reverse direction; inhibited by 4-{[4-(Thiophen-3-yl)-1H-imidazol-1-yl]methyl}aniline; concentration(4-{[4-(Thiophen-3-yl)-1H-imidazol-1-yl]methyl}aniline) 1e-08 to 1e-05 M, concentration(Crotonyl-CoA) 0.00025 M, concentration(NADH) 5e-05 M, IC50(4-{[4-(Thiophen-3-yl)-1H-imidazol-1-yl]methyl}aniline) 5.14e-06 ± 4.2e-07 M, concentration(Enzyme) 6e-08 M
  - reverse direction; inhibited by 1-[(4-Methoxyphenyl)methyl]-4-(thiophen-3-yl)-1H-imidazole; concentration(Enzyme) 6e-08 M, IC50(1-[(4-Methoxyphenyl)methyl]-4-(thiophen-3-yl)-1H-imidazole) 9.4e-06 ± 3.5e-07 M, concentration(NADH) 5e-05 M, concentration(Crotonyl-CoA) 0.00025 M, concentration(1-[(4-Methoxyphenyl)methyl]-4-(thiophen-3-yl)-1H-imidazole) 1e-08 to 1e-05 M
  - reverse direction; inhibited by 4-{[4-(Thiophen-3-yl)-1H-imidazol-1-yl]methyl}benzoic acid; concentration(NADH) 5e-05 M, concentration(4-{[4-(Thiophen-3-yl)-1H-imidazol-1-yl]methyl}benzoic acid) 1e-08 to 1e-05 M, concentration(Enzyme) 6e-08 M, concentration(Crotonyl-CoA) 0.00025 M
  - reverse direction; inhibited by 1-[(4-Methylphenyl)methyl]-4-(thiophen-3-yl)-1H-imidazole; concentration(1-[(4-Methylphenyl)methyl]-4-(thiophen-3-yl)-1H-imidazole) 1e-08 to 1e-05 M, concentration(NADH) 5e-05 M, concentration(Enzyme) 6e-08 M, concentration(Crotonyl-CoA) 0.00025 M, IC50(1-[(4-Methylphenyl)methyl]-4-(thiophen-3-yl)-1H-imidazole) 6.44e-06 ± 2.9e-06 M
  - reverse direction; inhibited by 1-[(3-Methylphenyl)methyl]-4-(thiophen-3-yl)-1H-imidazole; IC50(1-[(3-Methylphenyl)methyl]-4-(thiophen-3-yl)-1H-imidazole) 1.22e-05 ± 6.3e-07 M, concentration(NADH) 5e-05 M, concentration(1-[(3-Methylphenyl)methyl]-4-(thiophen-3-yl)-1H-imidazole) 1e-08 to 1e-05 M, concentration(Crotonyl-CoA) 0.00025 M, concentration(Enzyme) 6e-08 M
  - reverse direction; inhibited by 1-[(2-Methylphenyl)methyl]-4-(thiophen-3-yl)-1H-imidazole; concentration(NADH) 5e-05 M, concentration(Enzyme) 6e-08 M, concentration(1-[(2-Methylphenyl)methyl]-4-(thiophen-3-yl)-1H-imidazole) 1e-08 to 1e-05 M, concentration(Crotonyl-CoA) 0.00025 M, IC50(1-[(2-Methylphenyl)methyl]-4-(thiophen-3-yl)-1H-imidazole) 6.54e-05 ± 3e-07 M
  - reverse direction; inhibited by 1-[([1,1'-Biphenyl]-4-yl)methyl]-4-(thiophen-3-yl)-1H-imidazole; IC50(1-[([1,1'-Biphenyl]-4-yl)methyl]-4-(thiophen-3-yl)-1H-imidazole) 1.18e-06 ± 2.1e-07 M, concentration(1-[([1,1'-Biphenyl]-4-yl)methyl]-4-(thiophen-3-yl)-1H-imidazole) 1e-08 to 1e-05 M, concentration(Enzyme) 6e-08 M, concentration(NADH) 5e-05 M, concentration(Crotonyl-CoA) 0.00025 M
  - reverse direction; inhibited by 1-Benzyl-4-(4-methoxyphenyl)-1H-imidazole; concentration(Enzyme) 6e-08 M, concentration(1-Benzyl-4-(4-methoxyphenyl)-1H-imidazole) 1e-08 to 1e-05 M, concentration(Crotonyl-CoA) 0.00025 M, IC50(1-Benzyl-4-(4-methoxyphenyl)-1H-imidazole) 5.28e-06 ± 5e-08 M, concentration(NADH) 5e-05 M
  - reverse direction; inhibited by 4-(4-Methoxyphenyl)-1-{[4-(trifluoromethyl)phenyl]methyl}-1H-imidazole; IC50(4-(4-Methoxyphenyl)-1-{[4-(trifluoromethyl)phenyl]methyl}-1H-imidazole) 2.83e-05 ± 4.9e-06 M, concentration(4-(4-Methoxyphenyl)-1-{[4-(trifluoromethyl)phenyl]methyl}-1H-imidazole) 1e-08 to 1e-05 M, concentration(Crotonyl-CoA) 0.00025 M, concentration(Enzyme) 6e-08 M, concentration(NADH) 5e-05 M
  - reverse direction; inhibited by 5-(4-Methoxyphenyl)-2-[(3-methylphenyl)methyl]-1H-imidazole; concentration(NADH) 5e-05 M, IC50(5-(4-Methoxyphenyl)-2-[(3-methylphenyl)methyl]-1H-imidazole) 0.0001 M, concentration(Enzyme) 6e-08 M, concentration(Crotonyl-CoA) 0.00025 M, concentration(5-(4-Methoxyphenyl)-2-[(3-methylphenyl)methyl]-1H-imidazole) 1e-08 to 1e-05 M
  - reverse direction; inhibited by (4S)-4-Benzyl-2-(thiophen-3-yl)-4,5-dihydro-1,3-oxazole; IC50((4S)-4-Benzyl-2-(thiophen-3-yl)-4,5-dihydro-1,3-oxazole) 0.0001 M, concentration(Crotonyl-CoA) 0.00025 M, concentration((4S)-4-Benzyl-2-(thiophen-3-yl)-4,5-dihydro-1,3-oxazole) 1e-08 to 1e-05 M, concentration(NADH) 5e-05 M, concentration(Enzyme) 6e-08 M
  - reverse direction; inhibited by 4-[(4-Methylphenyl)methyl]-2-(thiophen-3-yl)-1,3-oxazole; concentration(Crotonyl-CoA) 0.00025 M, concentration(NADH) 5e-05 M, concentration(Enzyme) 6e-08 M, concentration(4-[(4-Methylphenyl)methyl]-2-(thiophen-3-yl)-1,3-oxazole) 1e-08 to 1e-05 M, IC50(4-[(4-Methylphenyl)methyl]-2-(thiophen-3-yl)-1,3-oxazole) 0.0001 M
  - reverse direction; inhibited by 3-[(4-Methylphenyl)methyl]-5-(thiophen-3-yl)-1,2,4-oxadiazole; concentration(3-[(4-Methylphenyl)methyl]-5-(thiophen-3-yl)-1,2,4-oxadiazole) 1e-08 to 1e-05 M, IC50(3-[(4-Methylphenyl)methyl]-5-(thiophen-3-yl)-1,2,4-oxadiazole) 0.0001 M, concentration(Crotonyl-CoA) 0.00025 M, concentration(NADH) 5e-05 M, concentration(Enzyme) 6e-08 M
  - reverse direction; inhibited by (4R)-4-Benzyl-2-(thiophen-3-yl)-4,5-dihydro-1,3-oxazole; concentration((4R)-4-Benzyl-2-(thiophen-3-yl)-4,5-dihydro-1,3-oxazole) 1e-08 to 1e-05 M, concentration(NADH) 5e-05 M, IC50((4R)-4-Benzyl-2-(thiophen-3-yl)-4,5-dihydro-1,3-oxazole) 0.0001 M, concentration(Enzyme) 6e-08 M, concentration(Crotonyl-CoA) 0.00025 M
  - reverse direction; inhibited by 5-[(4-Methylphenyl)methyl]-3-(thiophen-3-yl)-1,2,4-oxadiazole; concentration(Enzyme) 6e-08 M, IC50(5-[(4-Methylphenyl)methyl]-3-(thiophen-3-yl)-1,2,4-oxadiazole) 0.0001 M, concentration(NADH) 5e-05 M, concentration(Crotonyl-CoA) 0.00025 M, concentration(5-[(4-Methylphenyl)methyl]-3-(thiophen-3-yl)-1,2,4-oxadiazole) 1e-08 to 1e-05 M
  - reverse direction; inhibited by Triclosan; concentration(Enzyme) 6e-08 M, IC50(Triclosan) 4.3e-07 ± 3.6e-08 M, concentration(Crotonyl-CoA) 0.00025 M, concentration(Triclosan) 1e-08 to 1e-05 M, concentration(NADH) 5e-05 M
Escherichia coli: enoyl-[acyl-carrier-protein] reductase (NADH) (EC 1.3.1.9), fabI (P0AEK4). Source: Protein EnvM is the NADH-dependent enoyl-ACP reductase (FabI) of Escherichia coli (PMID 8119879).
  - reverse direction; rate law Michaelis-Menten; recombinant; pH 7.5, 30 °C; concentration(Crotonoyl-CoA) 8e-05 to 0.0012 M, Km(Crotonoyl-CoA) 0.0027 M, concentration(NADH) 0.0001 M, concentration(unknown compound) 0.02 mg/ml, kcat 0.23 s^-1
  - reverse direction; inhibited by 6-Methyl-2-(propylsulfonyl)thieno[3,2-d][1,2,3]diazaborinin-1(2H)-ol; rate law Noncompetitive inhibition; recombinant; pH 7.5, 30 °C; Ki(6-Methyl-2-(propylsulfonyl)thieno[3,2-d][1,2,3]diazaborinin-1(2H)-ol) 0.0002 M, concentration(6-Methyl-2-(propylsulfonyl)thieno[3,2-d][1,2,3]diazaborinin-1(2H)-ol) 0.00015 to 0.00052 M, concentration(unknown compound) 0.02 mg/ml, concentration(Crotonoyl-CoA) 8e-05 to 0.0012 M, concentration(NADH) 0.0001 M
  - reverse direction
Euglena gracilis: trans-2-enoyl-CoA reductase (NAD+) (EC 1.3.1.44), TER (Q5EU90). Source: Mitochondrial trans-2-enoyl-CoA reductase of wax ester fermentation from Euglena gracilis defines a new family of enzymes involved in lipid synthesis (PMID 15569691).
  - reverse direction; recombinant; pH 6.2, 30 °C; specific enz. activity 2.747e-05 ± 2.833e-07 mol s^-1 g^-1, concentration(Crotonoyl-CoA) 5e-06 to 0.001 M, concentration(NADH) 0.0004 M, Km(Crotonoyl-CoA) 6.8e-05 ± 3.9e-06 M
  - reverse direction; recombinant; pH 6.2, 30 °C; Km(NADH) 0.000109 ± 3.7e-06 M, concentration(NADH) 0 to 0.0004 M, concentration(Crotonoyl-CoA) 0.0005 M
Plasmodium falciparum: enoyl-[acyl-carrier-protein] reductase (NADH) (EC 1.3.1.9), fabI (Q965D5), FabI (Q9BH77). Source: Kinetic and structural analysis of the increased affinity of enoyl-ACP (acyl-carrier protein) reductase for triclosan in the presence of NAD+ (PMID 15125687).
  - forward direction; recombinant; pH 7.4, 20 °C; Km(NAD+) 0.002 M
  - forward direction; inhibited by Triclosan
Plasmodium falciparum: enoyl-[acyl-carrier-protein] reductase (NADH) (EC 1.3.1.9), FabI (Q9BH77). Source: Mutational analysis of the triclosan-binding region of enoyl-ACP (acyl-carrier protein) reductase from Plasmodium falciparum (PMID 15139852).
  - reverse direction; rate law Michaelis-Menten; recombinant; pH 7.4, 25 °C; kcat 1.62 ± 0.06 s^-1, concentration(Crotonoyl-CoA) 0.0001 M, Km(NADH) 3.3e-05 ± 3e-06 M
  - reverse direction
  - reverse direction; rate law Michaelis-Menten; recombinant; pH 7.4, 25 °C; concentration(NADH) 0.0001 M, Km(Crotonoyl-CoA) 0.00016 ± 5e-06 M, kcat 1.62 ± 0.06 s^-1
  - reverse direction; inhibited by Triclosan; rate law Uncompetitive inhibition; recombinant; pH 7.4, 25 °C; kcat 1.62 ± 0.06 s^-1, concentration(NADH) 0.00025 M, Ki(Triclosan) 3e-11 ± 1e-12 M, concentration(NAD+) 0 to 0.001 M, Km(NADH) 3.3e-05 ± 3e-06 M
  - reverse direction; inhibited by Triclosan
Plasmodium falciparum: enoyl-[acyl-carrier-protein] reductase (NADH) (EC 1.3.1.9), FabI (Q9BH77), fabI (Q965D5). Source: Kinetic and structural analysis of the increased affinity of enoyl-ACP (acyl-carrier protein) reductase for triclosan in the presence of NAD+ (PMID 15125687).
  - reverse direction; recombinant; pH 7.4, 20 °C; Kd(Crotonoyl-CoA) 6.25e-05 M, Kd(NADH) 5.16e-05 M, concentration(Crotonoyl-CoA) 5e-06 to 3e-05 M, concentration(NADH) 5e-06 to 4e-05 M, Km(Crotonoyl-CoA) 0.000165 M
  - forward direction; inhibited by Triclosan
Pseudomonas aeruginosa: enoyl-[acyl-carrier-protein] reductase (NADH) (EC 1.3.1.9).
  - reverse direction; recombinant; pH 7; concentration(NADH) 0.0001 M, Vmax 1.317e-07 mol s^-1 g^-1, concentration(unknown compound) 3.57e-12 M, Km(Crotonoyl-CoA) 0.0007043 M
Pseudomonas aeruginosa: enoyl-[acyl-carrier-protein] reductase (NADH) (EC 1.3.1.9), fabI (Q9ZFE4). Source: Triclosan resistance of Pseudomonas aeruginosa PAO1 is due to FabV, a triclosan-resistant enoyl-acyl carrier protein reductase (PMID 19933806).
  - reverse direction; recombinant; pH 7; concentration(NADH) 0.0001 M, Vmax 2.5e-08 mol s^-1 g^-1, Km(Crotonoyl-CoA) 4.7e-06 M, concentration(unknown compound) 7.14e-11 M
Spinacia oleracea: enoyl-[acyl-carrier-protein] reductase (NADH) (EC 1.3.1.9). Source: Purification and characterizations of beta-Ketoacyl-[acyl-carrier-protein] reductase, beta-hydroxyacyl-[acyl-carrier-protein] dehydrase, and enoyl-[acyl-carrier-protein] reductase from Spinacia oleracea leaves (PMID 6756317).
  - reverse direction; tissue leaf; 25 °C; concentration(Crotonoyl-CoA) 0 to 0.00012 M, Km(Crotonoyl-CoA) 4e-05 M, concentration(unknown compound) 0.00025 mg/ml, concentration(NADH) 0.0002 M, Vmax 0.000185 mol s^-1 g^-1
Staphylococcus aureus: enoyl-[acyl-carrier-protein] reductase (NADH) (EC 1.3.1.9), fabI (Q2FZQ3). Source: 1,4-Disubstituted imidazoles are potential antibacterial agents functioning as inhibitors of enoyl acyl carrier protein reductase (FabI) (PMID 11514139).
  - reverse direction; inhibited by 1-[(4-Methylphenyl)methyl]-4-(thiophen-2-yl)-1H-imidazole
  - reverse direction; inhibited by 4-(4-Methoxyphenyl)-1-[(4-methylphenyl)methyl]-1H-imidazole
  - reverse direction; inhibited by 1-[(3-Nitrophenyl)methyl]-4-(thiophen-3-yl)-1H-imidazole
  - reverse direction; inhibited by 4-{[4-(Thiophen-3-yl)-1H-imidazol-1-yl]methyl}aniline
  - reverse direction; inhibited by 1-[(4-Methoxyphenyl)methyl]-4-(thiophen-3-yl)-1H-imidazole
  - reverse direction; inhibited by 4-{[4-(Thiophen-3-yl)-1H-imidazol-1-yl]methyl}benzoic acid
  - reverse direction; inhibited by 1-[(4-Methylphenyl)methyl]-4-(thiophen-3-yl)-1H-imidazole
  - reverse direction; inhibited by 1-Methyl-4-(thiophen-3-yl)-1H-imidazole
  - reverse direction; inhibited by 1-[(3-Methylphenyl)methyl]-4-(thiophen-3-yl)-1H-imidazole
  - reverse direction; inhibited by 1-[(2-Methylphenyl)methyl]-4-(thiophen-3-yl)-1H-imidazole
  - reverse direction; inhibited by 1-[([1,1'-Biphenyl]-4-yl)methyl]-4-(thiophen-3-yl)-1H-imidazole
  - reverse direction; inhibited by 1-Benzyl-4-(4-methoxyphenyl)-1H-imidazole
  - reverse direction; inhibited by 4-(4-Methoxyphenyl)-1-{[4-(trifluoromethyl)phenyl]methyl}-1H-imidazole
  - reverse direction; inhibited by 1-Benzyl-4-[4-(trifluoromethyl)phenyl]-1H-imidazole
  - reverse direction; inhibited by 4-(2,3-Dichlorophenyl)-1-[(4-Methylphenyl)methyl]-1H-imidazole
  - reverse direction; inhibited by 5-(4-Methoxyphenyl)-2-[(3-methylphenyl)methyl]-1H-imidazole
  - reverse direction; inhibited by (4S)-4-Benzyl-2-(thiophen-3-yl)-4,5-dihydro-1,3-oxazole
  - reverse direction; inhibited by 4-[(4-Methylphenyl)methyl]-2-(thiophen-3-yl)-1,3-oxazole
  - reverse direction; inhibited by 3-[(4-Methylphenyl)methyl]-5-(thiophen-3-yl)-1,2,4-oxadiazole
  - reverse direction; inhibited by (4R)-4-Benzyl-2-(thiophen-3-yl)-4,5-dihydro-1,3-oxazole
  - reverse direction; inhibited by 5-[(4-Methylphenyl)methyl]-3-(thiophen-3-yl)-1,2,4-oxadiazole
  - reverse direction; inhibited by Triclosan
Streptococcus pneumoniae: enoyl-[acyl-carrier-protein] reductase (NADH) (EC 1.3.1.9), fabK (Q9FBC5). Source: Crystal structure of enoyl-acyl carrier protein reductase (FabK) from Streptococcus pneumoniae reveals the binding mode of an inhibitor (PMID 18305197).
  - reverse direction; rate law Michaelis-Menten; pH 7; concentration(Crotonoyl-CoA) 5e-05 to 0.0002 M, concentration(NADH) 0.0001 M, concentration(unknown compound) 0.0015 mg/ml, Km(Crotonoyl-CoA) 7e-06 M
  - reverse direction; inhibited by Phenylimidazole derivative; rate law Uncompetitive inhibition; pH 7; concentration(unknown compound) 0.0015 mg/ml, concentration(Phenylimidazole derivative) 3e-06 to 1e-05 mg/ml, concentration(NADH) 0.0001 M, Ki(Phenylimidazole derivative) 2.9e-08 M, concentration(Crotonoyl-CoA) 5e-05 to 0.0002 M
  - reverse direction; rate law Michaelis-Menten; pH 7; concentration(unknown compound) 0.0003 mg/ml, concentration(NADH) 0.0001 to 0.00035 M, Km(NADH) 6.7e-05 M, concentration(Crotonoyl-CoA) 0.0001 M
  - reverse direction; inhibited by Phenylimidazole derivative; rate law Competitive inhibition; pH 7; concentration(unknown compound) 0.0003 mg/ml, Ki(Phenylimidazole derivative) 1.1e-08 M, concentration(Phenylimidazole derivative) 3e-06 to 1e-05 mg/ml, concentration(NADH) 0.0001 to 0.00035 M, concentration(Crotonoyl-CoA) 0.0001 M
Vibrio cholerae: trans-2-enoyl-CoA reductase (NAD+) (EC 1.3.1.44), fabV (Q9KRA3). Source: Vibrio cholerae FabV defines a new class of enoyl-acyl carrier protein reductase (PMID 18032386).
  - reverse direction; recombinant; 37 °C; Km(Crotonoyl-CoA) 0.0009 ± 6.4e-05 M, kcat/Km(Crotonoyl-CoA) 1200 M^-1 s^-1, concentration(unknown compound) 2.5e-08 M, concentration(NADH) 0.00015 M
  - reverse direction; recombinant; 37 °C; Km(Crotonoyl-CoA) 0.001178 ± 0.000471 M, concentration(NADH) 0.00015 M, kcat/Km(Crotonoyl-CoA) 9e+06 M^-1 s^-1, concentration(unknown compound) 2.61e-12 M

Reaction: NAD+ + Butanoyl-CoA <-> NADH + H+ + Crotonoyl-CoA (SABIO-RK)